Curated chemical-gene interactions, Comparative Toxicogenomics Database
Organism: Homo sapiens

Interactions in context:
- Endocannabinoids promotes the reaction [the compound binds to and results in increased activity of FFAR4 protein] (PMID 30102254)
- the compound binds to and results in increased activity of FFAR4 protein (PMID 30102254)

Compound: GW9508 (MeSH C515630)
